Organism: Mus musculus
Assembly: Heterohexamer

Components:
1. Mcm3 (DNA replication licensing factor MCM3, UniProt P25206), 1 copy
2. Mcm4 (DNA replication licensing factor MCM4, UniProt P49717), 1 copy
3. Mcm5 (DNA replication licensing factor MCM5, UniProt P49718), 1 copy
4. Mcm2 (DNA replication licensing factor MCM2, UniProt P97310), 1 copy
5. Mcm6 (DNA replication licensing factor MCM6, UniProt P97311), 1 copy
6. Mcm7 (DNA replication licensing factor MCM7, UniProt Q61881), 1 copy

EC: 3.6.4.12
Rhea reactions: RHEA:13065
Evidence: biological system reconstruction evidence based on orthology evidence used in manual assertion (ECO:0005544)
References: PMID 15108800, PMID 15928711

Complex: MCM complex
Complex Portal accession: CPX-2941
Also called: MCM2-7 complex; MCM2-7; Minichromosome maintenance (Mcm) 2-7

Essential for 'once per cell cycle' DNA replication initiation and elongation in eukaryotic cells, associates with the origins of DNA replication to form part of the pre-replicative complex. Activation of the MCM complex at origins by cyclin-dependent kinases and the Cdc7 protein kinase leads to initiation of DNA synthesis. MCM2-7 complexes unwind the double stranded DNA at the origins, recruit DNA polymerases and initiate DNA synthesis.

Properties: Two single hexameric complexes are loaded onto double-stranded origin DNA to form a double hexameric ing-shaped, toroidal complex which uses ATP binding and hydrolysis to engage DNA within its central channel.. The MCM2-MCM5 interaction appears to be the gate that promotes the opening of the MCM2–7 complex. The isolated N-terminal domain of each subunit drives assembly into a head-to-head double hexamer, Forms ATPase active sites at clefts between dimer interfaces, with one subunit contributing the P loop (a series of loops connecting adjacent parallel beta-strands), while the adjoining subunit contributes the lid, positioned C terminal to the P-loop domain. The P loop contains motifs involved in binding ATP (Walker A box) and orienting the nucleophilic water molecule (Walker B box), while the lid domain contains arginine finger motifs that contact the gamma-phosphate of ATP but only dimers of 7:3 and 4:7 appear to be active.

Gene Ontology: premeiotic DNA replication (GO:0006279); DNA replication origin binding (GO:0003688); DNA helicase activity (GO:0003678); single-stranded DNA binding (GO:0003697); MCM complex (GO:0042555)